Ganglioside Fuc-GA1(d18:1(4E))
==============================

SwissLipids class SLM:000782004.
Synonyms: alpha-L-Fuc-(1->2)-beta-D-Gal-(1->3)-beta-D-GalNAc-(1->4)-beta-D-Gal-(1->4)-beta-D-Glc-(1<->1')-Cer
Parent class: alpha-L-fucosyl-(1->2)-beta-D-galactosyl-(1->3)-N-acetyl-beta-D-galactosaminyl-(1->4)-beta-D-galactosyl-(1->4)-beta-D-glucosyl-(11')-ceramide
Formula: C51H89N2O27R
SMILES: O[C@H]1[C@H](O[C@@H](O[C@@H]2[C@H]([C@H](O[C@@H]3[C@H](O)[C@H]([C@H](O[C@@H]4[C@H](O[C@@H](OC[C@@H]([C@@H](/C=C/CCCCCCCCCCCCC)O)NC(=O)*)[C@@H]([C@H]4O)O)CO)O[C@@H]3CO)O)O[C@H](CO)[C@@H]2O)NC(C)=O)[C@@H]([C@H]1O)O[C@@H]5O[C@H]([C@H]([C@H]([C@@H]5O)O)O)C)CO
ChEBI: CHEBI:61576